Candidate Homo sapiens genes, from OCR of the figure and alias matching: MAVS, TRAF3, IRF3

Caption: A schematic diagram of NF-κB and IRF-3 pathways activated by Poly I:CA schematic representation of the NF-κB and IRF-3 signaling pathways leading to the activation of type I IFNs in response to viral infection is explained. Here, both the signaling pathways are activated through the same input Poly I:C
Paper: A mathematical model for the co-activation of inflammatory genes mediated by NF-κB and IRF-3 following viral infections. Syona Tiwari, et al. iScience. 2025 Nov 21;28(11). PMC12682284, F1
Pathway figure: Schematic diagram of NFKB and IRF-3 pathways activated by Poly I:CA schematic representation of the NFKB and IRF-3 signaling pathways leading to the activation of type I IFNs in response to viral infection is explained
